STAT5A: innate immunity interactions
Curated in InnateDB. Organism: Homo sapiens.

GATA3 physically associates with the STAT5 gene (physical association). chromatin immunoprecipitation assay, T-helper 1 cell, peripheral blood, PMID 23232398
GATA3 physically associates with the STAT5 gene (physical association). chromatin immunoprecipitation assay, T-helper 2 cell, peripheral blood, PMID 23232398
RELA physically associates with STAT5A promoter (physical association). chromatin immunoprecipitation assay, lymphoma cell line, PMID 12208876
STAT5A physically associates with CBS gene (physical association; CBS DNA). chromatin immunoprecipitation array, CD4-positive, alpha-beta T cell, peripheral blood, PMID 24497979
STAT5A physically associates with DNAJC6 gene (physical association; DNAJC6 DNA). chromatin immunoprecipitation array, CD4-positive, alpha-beta T cell, peripheral blood, PMID 24497979
STAT5A physically associates with FOSL2 gene (physical association; FOSL2 DNA). chromatin immunoprecipitation assay, T cell, peripheral blood mononuclear cell, PMID 24587342
STAT5A physically associates with Il4R promoter (physical association; IL4R DNA). chromatin immunoprecipitation assay, T cell, peripheral blood, PMID 18820682
STAT5A physically associates with Il4ra promoter (physical association; Il4ra DNA). electrophoretic mobility supershift assay, T cell, peripheral blood, PMID 18820682
STAT5A physically associates with MAF promoter (physical association; MAF DNA). chromatin immunoprecipitation assay, CD4-positive, alpha-beta T cell, peripheral blood mononuclear cell, PMID 21876034
STAT5A physically associates with MAP3K5 gene (physical association; MAP3K5 DNA). chromatin immunoprecipitation array, CD4-positive, alpha-beta T cell, peripheral blood, PMID 24497979
STAT5A physically associates with NDRG1 gene (physical association; NDRG1 DNA). chromatin immunoprecipitation array, CD4-positive, alpha-beta T cell, peripheral blood, PMID 24497979
STAT5A physically associates with PPP2R2B gene (physical association; PPP2R2B DNA). chromatin immunoprecipitation array, CD4-positive, alpha-beta T cell, peripheral blood, PMID 24497979
STAT5A physically associates with SAMD4A gene (physical association; SAMD4A DNA). chromatin immunoprecipitation array, CD4-positive, alpha-beta T cell, peripheral blood, PMID 24497979
STAT5A physically associates with SSH2 gene (physical association; SSH2 DNA). chromatin immunoprecipitation array, CD4-positive, alpha-beta T cell, peripheral blood, PMID 24497979
STAT5A physically associates with ST3GAL1 gene (physical association; ST3GAL1 DNA). chromatin immunoprecipitation array, CD4-positive, alpha-beta T cell, peripheral blood, PMID 24497979
STAT5A physically associates with STK11 promoter (physical association; STK11 DNA). chromatin immunoprecipitation assay, epithelial cell, breast adenocarcinoma cell line, PMID 24913037
TBX21 (T-bet) physically associates with the STAT5 gene (physical association). chromatin immunoprecipitation assay, T-helper 1 cell, peripheral blood, PMID 23232398